Relations of Homo sapiens LINC00431 in Comparative Toxicogenomics Database, through Pathway Commons

LINC00431 is affected by S-(1,2-dichlorovinyl)-L-cysteine [PMID 35811015]; aristolochic acid A [PMID 33212167]; lipopolysaccharide [PMID 35811015]; methylisothiazolinone [PMID 31629900].